Organism: Methanococcus maripaludis (strain DSM 14266 / JCM 13030 / NBRC 101832 / S2 / LL)

Sub-pathway: D-ribose 5-phosphate from D-ribulose 5-phosphate (non-oxidative stage)
Step 1 of 1: Ribose-5-phosphate isomerase A, gene rpiA (MMP1189), UniProt Q6LY04, EC 5.3.1.6
  aldehydo-D-ribose 5-phosphate = D-ribulose 5-phosphate [RHEA:14657]
  Function: Catalyzes the reversible conversion of ribose-5-phosphate to ribulose 5-phosphate.
  Evidence for the pathway: by sequence model

Sub-pathway: D-glyceraldehyde 3-phosphate and beta-D-fructose 6-phosphate from D-ribose 5-phosphate and D-xylulose 5-phosphate (non-oxidative stage)
Step 2 of 3: Transaldolase, gene tal (MMP1308), UniProt Q6LXP1, EC 2.2.1.2
  D-sedoheptulose 7-phosphate + D-glyceraldehyde 3-phosphate = D-erythrose 4-phosphate + beta-D-fructose 6-phosphate [RHEA:17053]
  Location: Cytoplasm
  Evidence for the pathway: by sequence model

Pathway: pentose phosphate pathway (carbohydrate degradation) in Methanococcus maripaludis (strain DSM 14266 / JCM 13030 / NBRC 101832 / S2 / LL).
